L-tryptophan biosynthesis in Coxiella burnetii (strain RSA 493 / Nine Mile phase I)

Class: Amino-acid biosynthesis

Sub-pathway: L-tryptophan from chorismate
Step 5 of 5: Tryptophan synthase alpha chain, gene trpA (CBU_1156), UniProt Q83CG2, EC 4.2.1.20
  (1S,2R)-1-C-(indol-3-yl)glycerol 3-phosphate + L-serine = D-glyceraldehyde 3-phosphate + L-tryptophan + H2O [RHEA:10532]
  Evidence for the pathway: by sequence model
